Cystathionine
Pimephales promelas, Comparative Toxicogenomics Database, MeSH D003540

Effects on cell and tissue processes:
- [N-(1,3-dimethylbutyl)-N'-phenyl-p-phenylenediamine quinone affects amino acid metabolic process] which results in increased abundance of Cystathionine, in Liver (PMID 37451416)
